Pathway: tricarboxylic acid cycle
Organism: Bartonella quintana (strain Toulouse) (Rochalimaea quintana)

Class: Carbohydrate metabolism

Sub-pathway: isocitrate from oxaloacetate
Step 1 of 2: Citrate synthase, gene gltA (BQ06850), UniProt P51034, EC 2.3.3.16
  oxaloacetate + acetyl-CoA + H2O = citrate + CoA + H(+) [RHEA:16845]

Sub-pathway: succinate from succinyl-CoA (ligase route)
Step 1 of 1: Succinate--CoA ligase [ADP-forming] subunit beta, gene sucC (BQ13440), UniProt Q6FYD1, EC 6.2.1.5
  succinyl-CoA + ADP + phosphate => succinate + ATP + CoA [RHEA:17661]
  succinyl-CoA + GDP + phosphate => GTP + succinate + CoA [RHEA:22120]
  Cofactors: Mg(2+)
  Function: Succinyl-CoA synthetase functions in the citric acid cycle (TCA), coupling the hydrolysis of succinyl-CoA to the synthesis of either ATP or GTP and thus represents the only step of substrate-level phosphorylation in the TCA. The beta subunit provides nucleotide specificity of the enzyme and binds the substrate succinate, while the binding sites for coenzyme A and phosphate are found in the alpha subunit.
  Evidence for the pathway: by sequence model
